ASI2 (SGD:S000005103)
GO-CAM causal activity model. Organism: Saccharomyces cerevisiae S288C.

Annotated activities:
- ASI2 has no recorded molecular function [GO_REF:0000015]
- ASI2 acts in ubiquitin-dependent protein catabolic process [PMID 11454748]
- ASI2 acts in ubiquitin-dependent protein catabolic process (input ERG11) [PMID 25236469]
- ASI2 acts in cellular response to amino acid stimulus [PMID 17085444]
- ASI2 acts in proteasome-mediated ubiquitin-dependent protein catabolic process (input STP1) [PMID 25253722]
Other statements:
- ASI2 (located in endoplasmic reticulum) [PMID 26928762]
- ASI2 (located in nuclear inner membrane) [PMID 17085444]
- ASI2 (part of Asi complex) [PMID 25236469]